Organism: Arabidopsis thaliana

Components:
- At1g50620 (UniProt C0SV00)
- At1g58025 (UniProt F4I9P8)
- At3g52100 (UniProt F4J5R1)
- CHR12 (Probable ATP-dependent DNA helicase CHR12, UniProt F4J9M5)
- CHR23 (Probable ATP-dependent DNA helicase CHR23, UniProt F4K128)
- BSH (Chromatin structure-remodeling complex protein BSH, UniProt P93045)
- At3g08020 (UniProt Q0WKW1)
- At3g20280 (PHD finger protein At3g20280, UniProt Q5PNS0)
- SWI3B (SWI/SNF complex subunit SWI3B, UniProt Q84JG2)
- ARP4 (Actin-related protein 4, UniProt Q84M92)
- At4g22320 (UniProt Q8GYJ0)
- ARP7 (Actin-related protein 7, UniProt Q8L4Y5)
- SHH2 (Protein SAWADEE HOMEODOMAIN HOMOLOG 2, UniProt Q8RWJ7)
- At1g06500 (UniProt Q8VY54)
- SWI3A (SWI/SNF complex subunit SWI3A, UniProt Q8W475)
- MCO15.16 (UniProt Q9FLP2)
- At5g14170 (SWI/SNF complex component SNF12 homolog, UniProt Q9FMT4)
- At1g32730 (UniProt Q9LPJ1)
- LFR (Armadillo repeat-containing protein LFR, UniProt Q9LS90)

EC: 3.6.4.12
Rhea reactions: RHEA:13065
Evidence: biological system reconstruction evidence based on inference from background scientific knowledge used in manual assertion (ECO:0005547)
References: PMID 35668117, PMID 36471048

Complex: MINU1/2-associated SWI/SNF ATP-dependent chromatin remodeling complex
Complex Portal accession: CPX-7727
Also called: CHR12-CHR23-associated SWI/SNF ATP-dependent chromatin remodeling complex; MAS complex

An ATP-dependent chromatin remodeling complex which is recruited to promoters and enhancers of target genes in cells and alters chromatin structure by altering DNA-histone contacts within a nucleosome, leading eventually to a change in nucleosome position, thus facilitating or repressing binding of gene-specific transcription factors. The complex binds between the transcription start site flanking regions to the downstream intragenic region of protein-coding genes and contains one histone acetylation reader (BRD5) and two H3K4me3 readers (SHH2 and PMS2A/B.

Properties: The complex contains a number of paralogous gene products so may represent multiple complex variants.

Gene Ontology: nucleus (GO:0005634); ATP-dependent chromatin remodeler activity (GO:0140658); SWI/SNF complex (GO:0016514); epigenetic regulation of gene expression (GO:0040029)